Increased, blood potassium concentration leads to Disruption, action potential generation
Key event relationship 3403, AOP-Wiki
Upstream event: Increased, blood potassium concentration
Downstream event: Disruption, action potential generation

Part of:
- Increased Muscarinic M2 Receptor leading to Arrhythmia (AOP 551)